L-methionine biosynthesis via de novo pathway in Burkholderia mallei (strain NCTC 10229)

Class: Amino-acid biosynthesis

Sub-pathway: L-methionine from L-homocysteine (MetE route)
Step 1 of 1: 5-methyltetrahydropteroyltriglutamate--homocysteine methyltransferase, gene metE (BMA10229_A0988), UniProt A2S4V8, EC 2.1.1.14
  5-methyltetrahydropteroyltri-L-glutamate + L-homocysteine = tetrahydropteroyltri-L-glutamate + L-methionine [RHEA:21196]
  Cofactors: Zn(2+)
  Evidence for the pathway: by sequence model

Sub-pathway: O-succinyl-L-homoserine from L-homoserine
Step 1 of 1: Homoserine O-succinyltransferase, gene metXS (BMA10229_A2182), UniProt A2S877, EC 2.3.1.46
  L-homoserine + succinyl-CoA = O-succinyl-L-homoserine + CoA [RHEA:22008]
  Location: Cytoplasm
  Function: Transfers a succinyl group from succinyl-CoA to L-homoserine, forming succinyl-L-homoserine.
  Evidence for the pathway: by sequence model
